Reaction: L-alanine (MNXM1105732) + (3S,5R,10R,12S,14S,15R,16R)-3,5,10,14,15-pentahydroxy-12,16-dimethylicosan-2-one (MNXM7926) = pyruvate (MNXM23) + (2S,3S,5R,10R,12S,14S,15R,16R)-2-amino-12,16-dimethylicosane-3,5,10,14,15-pentol (MNXM4173)
Mass and charge balanced.

The same reaction in each source database:
- MetaCyc: aminopentol + pyruvate = (3S,5R,10R,12S,14S,15R,16R)-3,5,10,14,15-pentahydroxy-12,16-dimethylicosan-2-one + L-alanine
- Rhea: (2S,3S,5R,10R,12S,14S,15R,16R)-2-amino-12,16-dimethylicosane-3,5,10,14,15-pentol + pyruvate = (3S,5R,10R,12S,14S,15R,16R)-3,5,10,14,15-pentahydroxy-12,16-dimethylicosan-2-one + L-alanine
- ModelSEED: Pyruvate + Aminopentol = L-Alanine + (3S,5R,10S,12R,14R,15S,16S)-3,5,10,14,15-pentahydroxy-12,16-dimethylicosan-2-one

Names: aminopentol aminotransferase; RXN-12266.c

Source identifiers: MetaCyc RXN-12266, Rhea 51068, ModelSEED rxn22728
MetaNetX MNXR117452
